GETV Nsp2 inhibiting the RLR signalling pathway by regulating IRF3 activation
Getah virus nonstructural protein 2 suppresses interferon-beta production by interrupting interferon regulatory factor 3 activation. Hua Liu, et al. Vet Res. 2025 Jun 7;56(NA). PMC12145652, F7

Schematic diagram of GETV Nsp2 inhibiting the RLR signalling pathway by regulating IRF3 activation. Nsp2 binds TBK1 to suppress IRF3 phosphorylation. Meanwhile, Nsp2 competitively inhibited the interaction of pIRF3 with KPNA3 and KPNA4, to inhibit IRF3 nuclear translocation

Candidate Homo sapiens genes, from OCR of the figure and alias matching: RIGI, MAVS, TBK1, IRF3, KPNA4, KPNA3
